A KEGG ortholog group

## Pathways
- Oxidative phosphorylation (map00190)
- Metabolic pathways (map01100)

## Functional classification
- Enzymes > 7. Translocases > 7.1  Catalysing the translocation of protons > 7.1.1  Linked to oxidoreductase reactions > 7.1.1.4  caldariellaquinol oxidase (H+-transporting)

Name of this ortholog: cytochrome aa3-type oxidase subunit I/III
KEGG ortholog K24011
Symbol: soxM
EC: 7.1.1.4

## Cross-references
- COG: COG0843 COG1845
- TC: 3.D.4

## References
- Lubben M et al. A second terminal oxidase in Sulfolobus acidocaldarius. Eur J Biochem 224:151-9 (1994) PMID:8076636
